Dual Role of Cyclin E in Cell Proliferation and Apotosis May Provide a Target for Cancer Therapy
A Dual Role of Cyclin E in Cell Proliferation and Apotosis May Provide a Target for Cancer Therapy. S. Mazumder, et al. Curr Cancer Drug Targets. ;4(1):65-75. PMC1307511, F3

Following genotoxic stress, such as ionizing radiation, increased levels of cyclin E and the associated kinase activity are responsible for phosphorylating a critical cellular target implicated in apoptosis. Such a target may be associated with mitochondria, the critical cellular site for activation of apoptosis. Mitochondria releases apoptogenic factors, such as cytochrome C and Smac. Cytochrome C, in the presence of ATP and the adaptor molecule Apaf-1, recruits and activates caspase 9 within the apoptosome [], leading to further activation of the effector caspases, such as caspase 3. Activated caspase 3 can function to activate a feed-back loop, leading to further cytochrome c release and amplification of the apoptosis process []. During the late stages of apoptosis, a truncated Cyclin E is generated through its caspase-mediated proteolytic cleavage. The resulting p18-Cyclin E may trigger apoptosis by amplifying the mitochondrial death process. It may also block cell survival by preventing the DNA repair process, since p18-Cyclin E can bind to Ku70, a critical component in non-homologous end-joining (NHEJ), the major pathway for DNA repair following genotoxic stress.

Text mining of the figure suggests these Homo sapiens genes: CASP6, CASP3, CASP2, CASP1, CASP12, DIABLO, CASP5, CASP9, XRCC6, CASP4, CASP8, EEF1E1, CASP14, APAF1, CASP7, CASP10
